MNXR187306: reaction in the MetaNetX namespace

Reaction: 3-Prime-Phosphate-Terminated-DNAs + GMP + 2 H(+) = DNA-with-3-prime-pp-5-prime-G-cap + H2O
Mass and charge balanced.
Compounds:
- 3-Prime-Phosphate-Terminated-DNAs (MNXM1091448; seedM:cpd36898), C5H7O9P2*2, charge -3, SMILES [*]OP(=O)([O-])OC[C@H]1O[C@@H]([*])C[C@@H]1OP(=O)([O-])[O-]
- GMP (MNXM1101285; chebi:58115), C10H12N5O8P, charge -2, SMILES NC1=NC2=C(N=CN2[C@@H]2O[C@H](COP(=O)([O-])[O-])[C@@H](O)[C@H]2O)C(=O)N1
- H(+) (MNXM1; mnx:PROTON), H, charge 1, SMILES [H+]
- DNA-with-3-prime-pp-5-prime-G-cap (MNXM1101024; seedM:cpd36462), C15H19N5O16P3*2, charge -3, SMILES [*]OP(=O)([O-])OC[C@H]1O[C@@H]([*])C[C@@H]1OP(=O)([O-])OP(=O)([O-])OC[C@H]1O[C@@H](N2C=NC3=C2N=C(N)NC3=O)[C@H](O)[C@@H]1O
- H2O (WATER; mnx:WATER), H2O, charge 0, SMILES [H]O[H]
EC numbers: 3.1.12.2 (Transferred entry: 3.6.1.72)

The same reaction in each source database:
- ModelSEED rxn47169: H2O + DNA-with-3-prime-pp-5-prime-G-cap = 2 H+ + GMP + 3-Prime-Phosphate-Terminated-DNAs
